Organism: Coxiella burnetii (strain RSA 331 / Henzerling II)

Member: Elongation factor P, gene efp (COXBURSA331_A2015), UniProt A9NAR1
  Location: Cytoplasm
  Function: Involved in peptide bond synthesis. Alleviates ribosome stalling that occurs when 3 or more consecutive Pro residues or the sequence PPG is present in a protein, possibly by augmenting the peptidyl transferase activity of the ribosome. Modification of Lys-34 is required for alleviation.
  Evidence for the pathway: by sequence model

Pathway: polypeptide chain elongation (protein biosynthesis) in Coxiella burnetii (strain RSA 331 / Henzerling II).
